Organism: Homo sapiens
Source: Vesiclepedia, tissue

Members (1120):
1. A2M, AARS1, ABCB1, ABCC4, ABHD14B, ABHD16A, ABI1, ACADM, ACADSB, ACADVL, ACAP3, ACLY, ACO1, ACO2, ACOT13, ACOX1, ACP1, ACTA1, ACTB, ACTBL2, ACTG1, ACTN1, ACTN2, ACTN4, ACTR1A, ACTR1B, ACTR2, ACTR3, ADAM10, ADD1, ADH5, ADSL, AFAP1L1, AFG3L2, AGAP2, AGK, AGL, AGRN, AHCY, AIFM1, AK1, AK2, AK3, AKR7A2, ALAD, ALB, ALDH16A1, ALDOA, ALDOC, ALKBH4
2. ALOX12, ALS2, ALYREF, AMPD2, AMY1A, AMY1B, AMY1C, ANAPC1, ANK1, ANK2, ANKRD33, ANO6, ANXA1, ANXA11, ANXA3, ANXA4, ANXA5, ANXA6, ANXA7, AP1B1, AP1G1, AP1M1, AP2A1, AP2B1, APC, APCS, APEH, APOA1, APOB, APOC1, APOE, APOL4, APP, APPL2, APRT, ARAP1, ARCN1, ARF3, ARHGAP1, ARHGAP18, ARHGAP25, ARHGAP45, ARHGAP5, ARHGAP6, ARHGDIA, ARHGDIB, ARHGEF15, ARID1A, ARID5B, ARL14EP
3. ARL6, ARL6IP5, ARMCX3, ARPC1B, ARPC2, ARPC3, ARPC4, ARPC5, ASAH1, ASH1L, ASL, ASMTL, ASXL1, ATAD3B, ATIC, ATL1, ATL3, ATMIN, ATP13A2, ATP2A2, ATP2A3, ATP5F1A, ATP5F1B, ATP5F1C, ATP5ME, ATP5MF, ATP5PD, ATP5PO, ATP6V0C, ATP6V1A, ATP6V1B2, ATP6V1E1, ATP6V1G1, AZU1, B2M, BBX, BCS1L, BID, BIN2, BIRC6, BLVRA, BLVRB, BRWD1, BTK, C1QBP, C1orf53, C3, CA1, CA2, CALCR
4. CALD1, CALM1, CALM2, CALM3, CALR, CALU, CAMK1, CAMP, CAND1, CANX, CAP1, CAPN1, CAPN7, CAPNS1, CAPZA1, CAPZA2, CAPZB, CASK, CASP3, CASP4, CASP6, CASS4, CASZ1, CAT, CAVIN2, CBR1, CCDC136, CCDC142, CCDC66, CCDC7, CCDC82, CCL23, CCL5, CCR1, CCT2, CCT3, CCT4, CCT5, CCT6A, CCT7, CCT8, CCZ1, CCZ1B, CD101, CD226, CD36, CD47, CD63, CD9, CDC25C
5. CDC42, CDC5L, CDH4, CEACAM8, CEBPB, CEBPZ, CENPE, CEP57L1, CFL1, CFL2, CHAMP1, CHMP4B, CKAP2, CLIC1, CLIC4, CLIC5, CLTC, CLTCL1, CLU, CMPK1, CMTM5, CNDP2, CNN2, CNTROB, COG1, COL5A1, COPA, COPB1, COPB2, COPE, COPG1, CORO1A, CORO1B, CORO1C, COTL1, COX4I1, COX5B, COX6B1, COX7A2, CPD, CPEB4, CPNE1, CPNE2, CPT1A, CR2, CRB1, CRKL, CRLF3, CRYL1, CS
6. CSK, CSRP1, CTSA, CTSD, CTSG, CTTN, CTTNBP2, CTTNBP2NL, CUL7, CYB5R1, CYB5R3, CYCS, CYFIP1, CYFIP2, CYRIB, DAPP1, DARS1, DCD, DCTN1, DCTN2, DCTN4, DCXR, DDB1, DDOST, DDX1, DDX3X, DDX52, DECR1, DEF6, DENND4A, DERA, DHX33, DHX40, DIAPH1, DLD, DLST, DMTN, DMXL1, DNAH11, DNAH9, DNAJA2, DNAJA3, DNAJB11, DNAJC11, DNAJC5, DNAJC5B, DNM1, DNM1L, DNM2, DOCK10
7. DPP3, DPY19L4, DPYSL2, DSG1, DSP, DSTN, DTHD1, DTX3, DUSP3, DYNLL1, DYSF, ECE1, ECH1, ECT2, EEA1, EEF1A1, EEF1B2, EEF1G, EEF2, EHD1, EHD3, EHD4, EHHADH, EIF3L, EIF4A1, EIF5A, ELANE, ELOC, ELP3, EMD, EMILIN1, EML2, EML5, ENDOD1, ENO1, ENO2, ENO3, EPB41, EPB42, EPRS1, EPSTI1, EPX, ERBIN, ERP29, ESAM, ESD, ESYT1, ETFA, EVPL, F11R
8. F13A1, F3, F5, FAM162A, FAM83B, FASN, FAU, FBLN1, FBXO22, FERMT3, FGA, FGB, FGF23, FGG, FH, FHL1, FHOD1, FLG2, FLII, FLNA, FLNC, FLOT1, FLOT2, FN1, FN3K, FN3KRP, FRMD7, FUS, FYB1, G6PD, GABPB2, GABRB2, GALNTL6, GAN, GANAB, GAPDH, GARS1, GATD3, GBE1, GCA, GDI1, GDI2, GFUS, GGN, GIMAP2, GLB1, GLIPR2, GLO1, GLOD4, GLS
9. GLUD1, GLYAT, GMFG, GMPPA, GMPPB, GMPR, GNA13, GNAI2, GNAQ, GNAZ, GNB1, GNB2, GNG5, GOLT1B, GOT2, GP1BA, GP1BB, GP5, GP6, GP9, GPD2, GPI, GPN2, GPS1, GPT2, GPX1, GRAP2, GRB2, GRHPR, GSN, GSPT1, GSR, GSS, GSTK1, GSTO1, GSTP1, GTF2I, GTPBP2, GUCD1, GUCY1A1, GUCY1B1, GYG1, GYPA, GYS1, GYS2, H1-2, H1-6, H2AC4, H2AJ, H2BC5
10. H2BC7, H4C4, HADH, HADHA, HADHB, HBA2, HBB, HBD, HBG1, HDX, HELZ2, HGS, HINT2, HIPK4, HK1, HLA-A, HLA-B, HLA-C, HMGCL, HNRNPM, HNRNPUL1, HPCAL1, HPRT1, HPS4, HPSE, HRG, HRNR, HSD17B10, HSD17B4, HSP90AA1, HSP90AB1, HSP90B1, HSPA1A, HSPA1B, HSPA1L, HSPA2, HSPA4, HSPA5, HSPA6, HSPA8, HSPA9, HSPB1, HSPB8, HSPD1, HSPE1, HTR2B, HYOU1, ICAM2, IDH1, IDH2
11. IGF2BP1, ILK, IMMT, IMPDH2, INF2, INPP5D, INTS15, IPO9, IQGAP2, IRF4, ITGA2, ITGA2B, ITGA6, ITGAX, ITGB1, ITGB2, ITGB3, ITPR1, ITPR3, JAML, JUNB, KANK2, KATNIP, KCND1, KCTD2, KIAA2013, KIF24, KIF27, KIF2A, KIF5B, KIR3DL1, KLC1, KLHDC7A, KLHL17, KMT5C, KPNB1, KRT1, KRT10, KRT13, KRT14, KRT16, KRT2, KRT27, KRT33B, KRT4, KRT5, KRT6A, KRT6C, KRT74, KRT9
12. LAMA2, LAMA4, LAMP2, LAP3, LASP1, LCLAT1, LCN2, LCP1, LCP2, LDHA, LDHB, LEO1, LGALSL, LHX3, LIMA1, LIMS1, LRBA, LRP2BP, LRRC23, LRRC59, LRRFIP2, LTA4H, LTBP1, LTF, LY6G6F, LYN, LZTS3, MAFB, MAML1, MAN2C1, MANF, MAOB, MAPDA, MAPK1, MAPRE1, MAPRE2, MARK1, MBL2, MDH1, MDH2, ME2, MED17, MEGF8, MFAP1, MGLL, MLEC, MMP9, MMRN1, MOV10L1, MPHOSPH8
13. MPIG6B, MPO, MPP1, MRPL12, MSN, MT-CO2, MTHFD1, MTPN, MVP, MXRA5, MYH10, MYH11, MYH9, MYL12B, MYL6, MYL9, MYLK, MYO18A, NAA15, NAGK, NAMPT, NAP1L1, NAP1L4, NAPA, NARS1, NAXE, NBEAL2, NCK2, NCKAP1, NCKAP1L, NDST3, NDUFA12, NDUFB10, NDUFS4, NDUFV2, NEB, NEK11, NET1, NFIA, NHLRC2, NID1, NID2, NIPBL, NIPSNAP3A, NKX2-2, NLE1, NLN, NLRP12, NME1, NME2
14. NNT, NPLOC4, NR2C1, NSD1, NSF, NUDT12, NUP93, NXF2B, OCRL, OLA1, OSTF1, OVCH1, OXCT1, P4HB, PA2G4, PABPC1, PACSIN2, PAFAH1B1, PAICS, PALM, PARK7, PARP1, PARVB, PCBP1, PCBP2, PCYOX1L, PDCD10, PDCD6, PDCD6IP, PDE5A, PDHB, PDIA3, PDIA4, PDIA5, PDIA6, PDLIM1, PDLIM5, PDLIM7, PDZRN3, PEBP1, PECAM1, PF4, PFDN4, PFKFB3, PFKL, PFKP, PFN1, PGAM1, PGBD2, PGD
15. PGK1, PGLS, PGM1, PGM2, PGRMC1, PHB1, PHB2, PHKA1, PI16, PI4K2A, PIK3CG, PIKFYVE, PIN1, PIP4K2A, PIP4K2B, PKDREJ, PKM, PLA2G7, PLCG2, PLEC, PLEK, PLEKHH1, PLG, PLK1, PLPPR4, PLSCR3, PLXDC2, PMVK, PNP, PNPLA6, PPARGC1B, PPBP, PPCS, PPIA, PPIB, PPIF, PPM1A, PPP1CA, PPP1CC, PPP1R12A, PPP1R26, PPP2CA, PPP2R1A, PPP3CA, PPP6C, PRDX1, PRDX2, PRDX3, PRDX4, PRDX5
16. PRDX6, PREP, PRG2, PRKACB, PRKAR1A, PRKAR1B, PRKCA, PRKCB, PRKCD, PRKCSH, PRKG1, PRLR, PROS1, PRPS1, PRPS1L1, PRPSAP2, PRSS1, PRTN3, PSMA1, PSMA2, PSMA3, PSMA4, PSMA5, PSMA6, PSMA7, PSMB1, PSMB2, PSMB3, PSMB4, PSMB5, PSMB6, PSMB8, PSMC1, PSMC2, PSMC3, PSMC3IP, PSMC4, PSMC5, PSMC6, PSMD11, PSMD13, PSMD14, PSMD2, PSMD3, PSME1, PSME2, PSME4, PSTPIP2, PTBP1, PTGES3
17. PTGS1, PTGS2, PTPDC1, PTPN11, PTPN12, PTPN23, PTPN6, PTPRJ, PTPRN, PUM2, PWWP3A, PYCR2, PYGB, PYGL, QARS1, QRFPR, RAB10, RAB11B, RAB13, RAB14, RAB1A, RAB1B, RAB27B, RAB2B, RAB32, RAB5C, RAB6B, RAB7A, RAB8A, RAC1, RAC2, RAD51AP1, RADIL, RALB, RAN, RANBP1, RAP1A, RAP1B, RAP1GDS1, RAP2B, RARS1, RASA3, RASD1, RASGRF2, RASGRP2, RDH11, RGS10, RGS22, RHEB, RHOA
18. RHOC, RNH1, RO60, ROBO2, ROCK1, ROCK2, RPGR, RPIA, RPL12, RPL24, RPL29, RPL3, RPL6, RPLP0, RPLP2, RPN1, RPN2, RPS6KA2, RRAS, RSBN1L, RSU1, RTCB, RTN1, RTN4, RUVBL2, S100A4, S100A8, S100A9, SACM1L, SAGE1, SAR1A, SARS1, SBNO2, SCAMP2, SCN10A, SCT, SDHA, SDHB, SDK2, SEC22B, SEC23A, SELENOO, SELP, SEMG2, SEPTIN11, SEPTIN2, SEPTIN5, SEPTIN6, SEPTIN7, SERPINA1
19. SERPINB1, SERPINB6, SERPINB8, SERPINB9, SERPINE1, SERPINE2, SERPINH1, SFXN3, SGSM2, SGSM3, SH3BGRL, SH3BGRL3, SHBG, SHPRH, SKP1, SLC22A11, SLC25A11, SLC25A25, SLC25A3, SLC25A31, SLC25A4, SLC25A5, SLC25A6, SLC2A1, SLC2A14, SLC2A3, SLC39A3, SLC39A4, SLC43A1, SLC44A1, SLC4A1, SLC4A7, SLCO1C1, SLITRK1, SLITRK2, SLMAP, SMG1, SNAP23, SNCA, SND1, SNTB1, SNX2, SNX3, SOD2, SPARC, SPTA1, SPTB, SPTBN1, SRC, SRCAP
20. SRI, SRSF2, SSBP1, SSH2, ST13, ST8SIA6, STAT3, STAT4, STAT5A, STIL, STIM1, STIP1, STK3, STK4, STOM, STOML2, STRAP, STRBP, STRN, STX11, STX5, STX7, STXBP2, SUCLG1, SUPT16H, SWAP70, SYK, SYNE1, SYNE2, SYTL4, TAF2, TAGLN2, TALDO1, TARS1, TBXAS1, TCERG1, TCP1, TEKT5, TF, TGFB1, TGM4, THAP9, THBS1, THEM4, THEMIS, TIMM13, TIMP1, TIMP3, TJP2, TKT
21. TLL1, TLN1, TLN2, TMED10, TMED2, TMED9, TMEM237, TMEM30A, TMEM63A, TMOD3, TMPO, TNPO2, TNRC6C, TNS2, TOGARAM1, TOR4A, TP53BP1, TP53I13, TPI1, TPM1, TPM2, TPM3, TPM4, TPP1, TPP2, TPT1, TRAK1, TRAM1, TRAP1, TREML1, TRIM10, TRIM58, TRPM7, TSPAN9, TST, TTBK1, TTC7A, TTN, TTR, TTYH3, TUBA1A, TUBA1B, TUBA1C, TUBA4A, TUBA8, TUBB, TUBB1, TUBB2B, TUBB4A, TUBB6
22. TUFM, TUT4, TWF2, TXNDC5, TXNL1, TYMP, UACA, UBA1, UBA7, UBASH3B, UBE2L3, UBE2N, UBE2O, UBXN6, UGDH, UGGT1, UGP2, UGT1A1, UGT1A4, UNC13D, UNC45A, UQCRB, UQCRC1, UQCRC2, USO1, USP11, USP14, USP34, USP5, UTRN, VAMP2, VAMP7, VAMP8, VARS1, VASP, VCL, VCP, VDAC1, VDAC2, VDAC3, VPS13B, VPS35, VSX1, VTN, VWF, WARS1, WASL, WDFY3, WDR1, WDR44
23. WDR6, WDR87, WRAP73, XAGE1B, XPNPEP1, XPO1, XPO5, XRCC3, YARS1, YBX3, YWHAB, YWHAE, YWHAG, YWHAH, YWHAQ, YWHAZ, ZNF185, ZNF318, ZNF44, ZYX

Category: Platelets